Pathway figure: Mechanisms of how Sfrps modulate cellular apoptosis, angiogenesis, differentiation, inflammatory process, and cardiac remodeling
Paper: Role of Sfrps in cardiovascular disease. Anqing Huang, et al. Ther Adv Chronic Dis. 2020;11:2040622320901990. PMC6987486, F2
Text mining of the figure suggests these Homo sapiens genes: SFRP2, SFRP4, FAS, WNT3A, HGF, CCND1, CTNNB1, TNF, IL10, BMP1, LEF1
Text mining of the figure suggests these Mus musculus genes: Sfrp1, Sfrp2, Sfrp4, Fas, Wnt3a, Ccnd1, Hgf, Rac1, Ctnnb1, Wnt6, Tnf, Il10, Il6, Wnt5a, Myc, Wnt1, Wnt16, Wnt3, Wnt7b, Bmp1, Lef1

Caption: Potential mechanisms of how Sfrps modulate cellular apoptosis, angiogenesis, differentiation, inflammatory process, and cardiac remodeling. (a) Sfrps inhibit apoptosis via a variety of pathways, including classic Wnt signaling (GSK3β, β-catenin), inflammation-induced apoptosis, such as NF-κB, IL6, and IL8, and interaction with the antiapoptotic protein Bcl-xL, Bcl-2, etc., and the Fas pathway. Sfrp4 might regulate both Wnt signaling and the Akt pathway. (b) Sfrps enhance spreading, migration, and organization of vascular endothelial cells, and increase release of growth factors (VEGF, hepatocyte growth factor) and cell density, thus promoting formation of a capillary network. However, in an antiproliferation role, Sfrps bind to cyclins to impair angiogenesis. (c) When Sfrps block c-myc and cyclin D1, expression of cardiac genes, and, subsequently, cardiogenesis and differentiation of cardiomyocytes, is promoted. Canonical and noncanonical Wnt pathways are indispensable in embryonic cardiogenesis and cardiac rehabilitation. (d, e) Sfrps negatively regulate activation of leukocytes and cardiac fibroblasts, and infiltration of neutrophils. This regulation is achieved by mediating Wnt signaling, tolloid-like metalloproteinase, TGF-β1, and calcium channels (PMCA4). This process reduces overproduction of ECM proteins and ameliorates ventricular remodeling and heart failure.ECM, extracellular matrix; GSK-3β, glycogen synthase kinase-3β; NF-κB, nuclear factor κB; PMCA4, plasma membrane calcium ATPase 4; Sfrps, secreted frizzled-related proteins; TCF/LEF, T cell factor/lymphoid enhancer factor; TGF-β1, transforming growth factor β1; USF, upstream stimulatory factor; VEGF, vascular endothelial growth factor.
